SynGO synapse annotation of Abcc8
Organism: Cavia porcellus
Type: Gene Ontology causal activity model
Rationale: "Effects of Selective KATP Channel Openers on DA Release. KATP channels are multimeric proteins containing two distinct subunits, which are an inwardly rectifying pore-forming subunit (Kir6.1 or Kir6.2) and a sulfonylurea receptor subunit 1 or 2 (SUR1/2) (7, 67-69). In brain, most channels contain Kir6.2 (70, 71). SUR1- and SUR2-based channels can be distinguished by their differential sensitivity to KATP-channel openers; preferential selectivity of diazoxide corresponds to SUR1 and selectivity of cromakalim corresponds to SUR2 (72, 73). We therefore compared the efficacy of these openers on evoked DA release. Activation of KATP channels by either diazoxide-suppressed (30 μM) (74) or cromakalim-suppressed (30 μM) (72) DA release, with a 42% decrease in peak [DA]o in diazoxide (P < 0.01; n = 5) and a 32% decrease in peak [DA]o in cromakalim (P < 0.01; n = 5) (Fig. 4). Diazoxide completely prevented the usual effects of MCS, GYKI-52466, and picrotoxin on DA release (Fig. 4 Upper; P > 0.05 vs. diazoxide alone for each agent; n = 5 for each). In sharp contrast, cromakalim did not alter the expected effect of any of these agents (Fig. 4 Lower): inhibition of glutathione peroxidase by MCS in the presence of cromakalim resulted in a further decrease in evoked [DA]o (P < 0.05, cromakalim + MCS vs. cromakalim alone; n = 5). GYKI-52466 caused the usual increase in evoked [DA]o (P < 0.05; n = 5), and PTX caused the usual decrease (P < 0.05; n = 5). These data specifically implicate H2O2-sensitive SUR1-containing KATP channels in the modulation of striatal DA release by glutamate and GABA." authors conclude: "Diazoxide, a sulfonylurea receptor 1 (SUR1)selective KATP-channel opener, prevented DA modulation by H2O2, glutamate, and GABA, whereas cromakalim, a SUR2-selective opener, did not. Thus, endogenous H2O2 activates SUR1-containing KATP channels in the plasma membrane to inhibit DA release. These data not only demonstrate that KATP channels can modulate CNS transmitter release in response to fast-synaptic transmission but also introduce H2O2 as a KATP-channel regulator.". Experimental description: M&M: "Young adult guinea pigs (male, Hartley, 150-250 g) were deeply anesthetized with 40 mg*kg-1 pentobarbital (i.p.) and decapitated."

Annotated activities:
1. activity of Abcc8 [PMID 13679582]
   part of: presynaptic modulation of chemical synaptic transmission (occurs in striatum) [PMID 13679582]

Gene products: Abcc8